Organism: Shewanella sediminis HAW-EB3
Source: RegPrecise 3
Regulator type: Transcription factor
Regulation mode: repressor
Size: 6 genes in 4 operons
Method: comparative genomics reconstruction; positions are relative to the first gene's start codon

Regulated operons:
- Ssed_4366-Ssed_4367. Site: ACATGCAAAATCAATACAGGT at -169 (score 5). Genes: Ssed_4366: hydroxylamine oxidoreductase; Ssed_4367: NapC/NirT cytochrome c domain protein.
- nnrS. Site: ACTTGCATCTTAAATGCACCT at -13 (score 4.5). Genes: nnrS (Ssed_2876): NnrS protein involved in response to NO.
- hcp-hcr. Site: ACATGCAAATAAAAAGCATGA at -42 (score 5.4). Genes: hcp (Ssed_1165): Hydroxylamine reductase (EC 1.7.-.-); hcr (Ssed_1166): NADH oxidoreductase hcr (EC 1.-.-.-).
- dnrN. Site: AGATATAAATAATTTGCAGCT at -32 (score 4.8). Genes: dnrN (Ssed_4124): Nitric oxide-dependent regulator DnrN or NorA.

Regulon: NsrR regulon
Biological process: Nitrosative stress response
Effector: Nitric oxide
Regulator family: Rrf2
Regulator locus tag: Ssed_4474
Regulog: NsrR - Shewanellaceae
